Glycan: (Gal)2 (GalNAc)1 (Glc)1 (Neu5Ac)3 (Cer)1
KEGG glycan G04076

Properties
Mass: 1563.4 (Cer)
Composition: (Gal)2 (GalNAc)1 (Glc)1 (Neu5Ac)3 (Cer)1

Cross-references
CCSD
GlyTouCan: G86801QH
JCGGDB: JCGG-STR003234
